RHEA:78267: omega-dicarboxyl-CoA + H2O = a dicarboxylate + CoA + H(+)

Left side:
- omega-dicarboxyl-CoA [ω-carboxyacyl-CoA(5−)]: CHEBI:133241; formula C23H31N7O19P3SR, charge -5; SMILES CC(C)(COP(=O)([O-])OP(=O)([O-])OC[C@H]1O[C@@H](n2cnc3c(N)ncnc32)[C@H](O)[C@@H]1OP(=O)([O-])[O-])[C@@H](O)C(=O)NCCC(=O)NCCSC(=O)*C(=O)[O-]
- H2O [water]: CHEBI:15377; formula H2O, charge 0; SMILES O
Right side:
- a dicarboxylate [dicarboxylic acid dianion]: CHEBI:28965; formula C2O4R, charge -2; SMILES O=C([O-])*C(=O)[O-]
- CoA [coenzyme A(4−)]: CHEBI:57287; formula C21H32N7O16P3S, charge -4; SMILES CC(C)(COP(=O)([O-])OP(=O)([O-])OC[C@H]1O[C@@H](n2cnc3c(N)ncnc32)[C@H](O)[C@@H]1OP(=O)([O-])[O-])[C@@H](O)C(=O)NCCC(=O)NCCS
- H(+) [hydron]: CHEBI:15378; formula H, charge 1; SMILES [H+]
Reaction SMILES (left to right): CC(C)(COP(=O)([O-])OP(=O)([O-])OC[C@H]1O[C@@H](N2C=NC3=C2N=CN=C3N)[C@H](O)[C@@H]1OP(=O)([O-])[O-])[C@@H](O)C(=O)NCCC(=O)NCCSC(=O)*C(=O)[O-].[H]O[H]>>O=C([O-])*C(=O)[O-].CC(C)(COP(=O)([O-])OP(=O)([O-])OC[C@H]1O[C@@H](N2C=NC3=C2N=CN=C3N)[C@H](O)[C@@H]1OP(=O)([O-])[O-])[C@@H](O)C(=O)NCCC(=O)NCCS.[H+]
Status: approved, chemically balanced.
Gene Ontology function: GO:0016289 acyl-CoA hydrolase activity
Specific form of: an acyl-CoA + H2O = a carboxylate + CoA + H(+) (RHEA:70423)
General form of 9 reaction(s):
- succinyl-CoA + H2O = succinate + CoA + H(+) (RHEA:11516)
- (3S)-3-hydroxy-3-methylglutaryl-CoA + H2O = 3-hydroxy-3-methylglutarate + CoA + H(+) (RHEA:16305)
- (S)-malyl-CoA + H2O = (S)-malate + CoA + H(+) (RHEA:38291)
- glutaryl-CoA + H2O = glutarate + CoA + H(+) (RHEA:40575)
- hexanedioyl-CoA + H2O = hexanedioate + CoA + H(+) (RHEA:40583)
- octanedioyl-CoA + H2O = octanedioate + CoA + H(+) (RHEA:40587)
- decanedioyl-CoA + H2O = decanedioate + CoA + H(+) (RHEA:40591)
- dodecanedioyl-CoA + H2O = dodecanedioate + CoA + H(+) (RHEA:40595)
- hexadecanedioyl-CoA + H2O = hexadecanedioate + CoA + H(+) (RHEA:67696)
